Left side:
- 2-(prostaglandin E2)-sn-glycero-3-phosphocholine [2-[(5Z,13E,15S)-11α,15-dihydroxy-9-oxoprosta-5,13-dien-1-oyl]-sn-glycero-3-phosphocholine]: CHEBI:137585; formula C28H50NO10P, charge 0; SMILES CCCCC[C@H](O)/C=C/[C@H]1[C@H](O)CC(=O)[C@@H]1C/C=C\CCCC(=O)O[C@H](CO)COP(=O)([O-])OCC[N+](C)(C)C
- H2O [water]: CHEBI:15377; formula H2O, charge 0; SMILES O
Right side:
- prostaglandin E2 [prostaglandin E2(1−)]: CHEBI:606564; formula C20H31O5, charge -1; SMILES CCCCC[C@H](O)/C=C/[C@H]1[C@H](O)CC(=O)[C@@H]1C/C=C\CCCC(=O)[O-]
- sn-glycerol 3-phosphocholine [choline alfoscerate]: CHEBI:16870; formula C8H20NO6P, charge 0; SMILES C[N+](C)(C)CCOP(=O)([O-])OC[C@H](O)CO
- H(+) [hydron]: CHEBI:15378; formula H, charge 1; SMILES [H+]
Reaction SMILES (left to right): CCCCC[C@H](O)/C=C/[C@H]1[C@H](O)CC(=O)[C@@H]1C/C=C\CCCC(=O)O[C@H](CO)COP(=O)([O-])OCC[N+](C)(C)C.[H]O[H]>>CCCCC[C@H](O)/C=C/[C@H]1[C@H](O)CC(=O)[C@@H]1C/C=C\CCCC(=O)[O-].C[N+](C)(C)CCOP(=O)([O-])OC[C@H](O)CO.[H+]
Status: approved, chemically balanced.

Enzymes curated in Swiss-Prot (7 proteins, 7 organisms):
- Homo sapiens (Human): PLA2G4A, Cytosolic phospholipase A2 (P47712; physiological direction left-to-right; experimental; PMID:27642067)
- Bos taurus (Bovine): PLA2G4A, Cytosolic phospholipase A2 (A4IFJ5; physiological direction left-to-right; by similarity)
- Equus caballus (Horse): PLA2G4A, Cytosolic phospholipase A2 (O77793; physiological direction left-to-right; by similarity)
- Mus musculus (Mouse): Pla2g4a, Cytosolic phospholipase A2 (P47713; physiological direction left-to-right; by similarity)
- Oryctolagus cuniculus (Rabbit): PLA2G4A, Cytosolic phospholipase A2 (Q9TT38; physiological direction left-to-right; by similarity)
- Pongo abelii (Sumatran orangutan) (Pongo pygmaeus abelii): PLA2G4A, Cytosolic phospholipase A2 (Q5R8A5; physiological direction left-to-right; by similarity)
- Rattus norvegicus (Rat): Pla2g4a, Cytosolic phospholipase A2 (P50393; physiological direction left-to-right; by similarity)

Literature: PMID:27642067

These participants make up RHEA:53692: 2-(prostaglandin E2)-sn-glycero-3-phosphocholine + H2O = prostaglandin E2 + sn-glycerol 3-phosphocholine + H(+)
